MNXR103869: RE3307

Reaction: (5S,12S)-dihydroxy-(6E,10E,12E,14Z)-eicosatetraenoate (MNXM1368585) + NADP(+) (MNXM5) = 5-oxo-6E-12-epi-leukotriene B4 (MNXM162807) + H(+) (MNXM1) + NADPH (MNXM738702)
Mass and charge balanced.
Compounds:
- (5S,12S)-dihydroxy-(6E,10E,12E,14Z)-eicosatetraenoate (MNXM1368585; chebi:133975), C20H31O4, charge -1, SMILES CCCCC/C=C\C[C@H](O)/C=C/C=C/C=C/[C@@H](O)CCCC(=O)[O-]
- NADP(+) (MNXM5; chebi:58349), C21H25N7O17P3, charge -3, SMILES NC(=O)C1=CC=C[N+]([C@@H]2O[C@H](COP(=O)([O-])OP(=O)([O-])OC[C@H]3O[C@@H](N4C=NC5=C4N=CN=C5N)[C@H](OP(=O)([O-])[O-])[C@@H]3O)[C@@H](O)[C@H]2O)=C1
- 5-oxo-6E-12-epi-leukotriene B4 (MNXM162807; biggM:CE5349), C20H29O4, charge -1, SMILES CCCCCC=CC[C@@H](O)C=CC=CC=CC(=O)CCCC(=O)[O-]
- H(+) (MNXM1; mnx:PROTON), H, charge 1, SMILES [H+]
- NADPH (MNXM738702; chebi:57783), C21H26N7O17P3, charge -4, SMILES NC(=O)C1=CN([C@@H]2O[C@H](COP(=O)([O-])OP(=O)([O-])OC[C@H]3O[C@@H](N4C=NC5=C4N=CN=C5N)[C@H](OP(=O)([O-])[O-])[C@@H]3O)[C@@H](O)[C@H]2O)C=CC1

The same reaction in each source database:
- BiGG RE3307M (RE3307): H+ + Nicotinamide adenine dinucleotide phosphate - reduced + 5-oxo-6E-12-epi-leukotriene B4 = Nicotinamide adenine dinucleotide phosphate + 6E-12-epi-leukotriene B4
- BiGG RE3307X (RE3307): H+ + Nicotinamide adenine dinucleotide phosphate - reduced + 5-oxo-6E-12-epi-leukotriene B4 = Nicotinamide adenine dinucleotide phosphate + 6E-12-epi-leukotriene B4
- VMH HMR_1190: h + Nicotinamide adenine dinucleotide phosphate - reduced + 5-oxo-6E-12-epi-leukotriene B4 => Nicotinamide adenine dinucleotide phosphate + 6E-12-epi-leukotriene B4
- VMH RE3307M: Nicotinamide adenine dinucleotide phosphate + 6E-12-epi-leukotriene B4 => h + Nicotinamide adenine dinucleotide phosphate - reduced + 5-oxo-6E-12-epi-leukotriene B4
- VMH RE3307X: Nicotinamide adenine dinucleotide phosphate + 6E-12-epi-leukotriene B4 => h + Nicotinamide adenine dinucleotide phosphate - reduced + 5-oxo-6E-12-epi-leukotriene B4
